Reaction: Undecaprenyl phosphate + UDP-6-hydroxybacillosamine <-> UMP + Undecaprenyl pyrophosphate 6-hydroxybacillosamine (SABIO-RK)

Campylobacter jejuni: undecaprenyl phosphate N,N'-diacetylbacillosamine 1-phosphate transferase (EC 2.7.8.36), pglC (Q0P9D0). Source: Direct biochemical evidence for the utilization of UDP-bacillosamine by PglC, an essential glycosyl-1-phosphate transferase in the Campylobacter jejuni N-linked glycosylation pathway (PMID 16618123).
  Undecaprenyl phosphate + UDP-6-hydroxybacillosamine => Undecaprenyl pyrophosphate 6-hydroxybacillosamine + UMP; rate law Michaelis-Menten; recombinant; pH 8, 22 °C; concentration(UDP-6-hydroxybacillosamine) 5e-06 to 2e-05 M, concentration(Undecaprenyl phosphate) 0.6 mg/ml, Km(UDP-6-hydroxybacillosamine) 4.3e-06 M